Compound: 3-Ketopimeloyl-[acp] methyl ester
KEGG compound C20376
Also called: 3-Ketopimeloyl-[acyl-carrier protein] methyl ester

Properties:
  Formula: C8H11O4SR

Reactions:
  Glutaryl-[acp] methyl ester + Malonyl-[acyl-carrier protein] <=> 3-Ketopimeloyl-[acp] methyl ester + CO2 + Acyl-carrier protein (R10119, EC 2.3.1.179, 2.3.1.41)
  3-Ketopimeloyl-[acp] methyl ester + NADPH + H+ <=> 3-Hydroxypimeloyl-[acp] methyl ester + NADP+ (R10120, EC 1.1.1.100)

Pathways:
  Biotin metabolism (map00780)
  Metabolic pathways (map01100)
  Biosynthesis of cofactors (map01240)

Modules:
  Pimeloyl-ACP biosynthesis, BioC-BioH pathway, malonyl-ACP => pimeloyl-ACP (M00572)

Cross-references:
  PubChem: 163312114
